DYRK1B (dual specificity tyrosine phosphorylation regulated kinase 1B)
Homo sapiens, PhosphoSitePlus regulatory sites

Protein type: EC 2.7.12.1; KINASE; Kinase, protein; Protein kinase, CMGC; Protein kinase, dual-specificity (non-receptor)
UniProt: Q9Y463

Modified sites with a known effect (3):
- Y271 phosphorylation: CQLGQRIyQYIQSRF | domain Pkinase | function: enzymatic activity, induced | PMID 10910078; 16257974
- Y273 phosphorylation: LGQRIYQyIQSRFYR | domain Pkinase | function: enzymatic activity, induced | PMID 10910078; 16257974
- S421 phosphorylation: YEPAARIsPLGALQH | domain Pkinase | function: enzymatic activity, induced | PMID 26346493
